EC 4.2.1.B7: (8Z)-colneleic acid synthase (BRENDA)
Reaction: (9S,10E,12Z)-9-hydroperoxy-10,12-octadecadienoate = (8Z)-9-[(1E,3Z)-nona-1,3-dien-1-yloxy]non-8-enoic acid
Class: Lyases > Carbon-oxygen lyases > Hydro-lyases
Synonyms: (8Z)-colnelenic acid synthase, 8(Z)-colneleic acid synthase, 8(Z)-colnelenic acid synthase

Hamberg, M. Hidden stereospecificity in the biosynthesis of divinyl ether fatty acids (2005), FEBS J., 272, 736-743.
Organisms: Clematis vitalba
Substrates and products: (9S,10E,12Z)-9-hydroperoxy-10,12-octadecadienoate -> (8Z)-9-[(1E,3E)-nona-1,3-dien-1-yloxy]non-8-enoic acid + H2O (generation of (8Z)-colneleic acid from the (8R)-deuterated (9S)-hydroperoxide is accompanied by retention (98%) of most of the deuterium label; product: i.e. (8Z)-colneleic acid); irrespective of which hydroperoxide regioisomer served as the substrate, divinyl ether synthases abstracting the pro-R hydrogen generate divinyl ethers having an (E)-vinyl ether double bond, whereas enzymes abstracting the pro-S hydrogen produce divinyl ethers having a (Z)-vinyl ether double bond
Source tissue: leaf

Hamberg M. Isolation and structures of two divinyl ether fatty acids from Clematis vitalba (2004), Lipids, 39, 565-569.
Organisms: Clematis vitalba
Protein: Travellers Joy
Substrates and products: (9S,10E,12Z)-9-hydroperoxy-10,12-octadecadienoate -> (8Z)-9-[(1E,3Z)-nona-1,3-dien-1-yloxy]non-8-enoic acid + H2O (product: i.e. (8Z)-colneleic acid); (9S,10E,12Z,15Z)-9-hydroperoxy-10,12,15-octadecatrienoate -> (8Z)-9-[(1E,3Z,6Z)-nona-1,3,6-trien-1-yloxy]non-8-enoic acid (product: i.e. (8Z)-colnelenic acid)
Source tissue: leaf
Names used: (8Z)-colnelenic acid synthase; 8(Z)-colneleic acid synthase; 8(Z)-colnelenic acid synthase